A KEGG ortholog group

## Functional classification
* KEGG Orthology (KO) > Brite Hierarchies > Protein families: genetic information processing > Chaperones and folding catalysts
* Chaperones and folding catalysts > Other chaperones and cochaperones > Others

Name of this ortholog: integrin beta-1-binding protein 2
KEGG ortholog K16735
Symbol: ITGB1BP2

## Genes in model organisms
* Homo sapiens (human): ITGB1BP2
* Mus musculus (house mouse): Itgb1bp2
* Rattus norvegicus (rat): Itgb1bp2
* Danio rerio (zebrafish): zgc:92429

## References
* Hong TJ et al. Dynamic nucleotide-dependent interactions of cysteine- and histidine-rich domain (CHORD)-containing Hsp90 cochaperones Chp-1 and melusin with cochaperones PP5 and Sgt1. J Biol Chem 288:215-22 (2013) doi:10.1074/jbc.M112.398636
